MNXR175810: RXN-10693.c

Reaction: Anthocyanidins (MNXM491517) = CPD-10414 (MNXM729120)
Not balanced or not checked.

The same reaction in each source database:
- ModelSEED rxn21053 (RXN-10693.c): 3 H+ + Anthocyanidins = CPD-10414
